malic acid
Salmo salar, Comparative Toxicogenomics Database, MeSH C030298

Effects on cell and tissue processes:
- [Dichlorodiphenyl Dichloroethylene affects tricarboxylic acid cycle] which results in decreased abundance of malic acid, in Hepatocytes, Cells, Cultured (PMID 29148584)
